Pathway figure: Enzyme partitioning in the mevalonate pathway
Paper: A move in response to starvation. Rebecca Martina Fausten, et al. eLife. 2021;10:e69680. PMC8169105, F1

Caption: The enzyme HMG-CoA reductase (orange) is dispersed throughout the membrane of the endoplasmic reticulum (brown) in the presence of ample glucose (left), but it moves to a contact site between the cell nucleus and a lysosome-like organelle called the vacuole (green) in response to glucose deprivation (center). This nucleus-vacuole junction depends on two tether proteins, Vac8 (blue) and Nvj1 (red). The partitioning of HMG-CoA reductase to the contact site results in increased flux through the mevalonate pathway (right), and growth advantages once glucose becomes available again.
